Data on one enzyme class from the literature (BRENDA) (part 2 of 2)
Reaction: Hydrolysis of (1->2)-alpha-D-(4-O-methyl)glucuronosyl links in the main chain of hardwood xylans

Lynch, S.; Eckert, C.; Yu, J.; Gill, R.; Maness, P.C. Overcoming substrate limitations for improved production of ethylene in E. coli (2016), Biotechnol. Biofuels, 9, 3.
Organisms: Schizophyllum commune
Application: biofuel production (a tailored enzymatic cocktail of alpha-glucuronidase (Agu115) from Schizophyllum commune with alpha-L-arabinofuranosidase (AbfA), xylanase (Xyn10C) and beta-xylosidase (XynB) achieves efficient hydrolysis of softwood xylans. This is instrumental for material- and cost-efficient processes for the generation of biofuels from lignocellulose-based streams. Cooperative enzymatic activities have important significance for enhancing the release of fermentable sugars and therefore generate an attractive sugar platform from lignocellulosic biomass to produce products such as bioethanol by fermentation, and for the production of hemicellulosic polymers and oligosaccharides with tailored molecular structures for material applications)

Wang, L.; Shi, H.; Xu, B.; Li, X.; Zhang, Y.; Wang, F. Characterization of Thermotoga thermarum DSM 5069 alpha-glucuronidase and synergistic degradation of xylan (2016), BioResources, 11, 5767-5779 .
Organisms: Pseudothermotoga thermarum, Pseudothermotoga thermarum DSM 5069
Substrates and products: 4-O-methyl-glucuronic acid + H2O -> ? [Pseudothermotoga thermarum, Pseudothermotoga thermarum DSM 5069]; aldouronic acids + H2O -> alpha-1,2-linked alpha-D-glucuronic acid + ? [Pseudothermotoga thermarum, Pseudothermotoga thermarum DSM 5069]; no activity towards debranched arabinan, 1,4-beta-D-mannan, galactan, 4-nitrophenyl xylopyranoside, or 4-nitrophenyl alpha-L-arabinofuranoside [Pseudothermotoga thermarum, Pseudothermotoga thermarum DSM 5069]
Metals and ions: Ba2+ (about 120% activity at 1 mM) [Pseudothermotoga thermarum]; not influenced by Ca2+, Mg2+, and Mn2+ [Pseudothermotoga thermarum]
Activators (+): EDTA (about 115% activity at 1 mM) [Pseudothermotoga thermarum]; Triton X-100 (about 105% activity at 1 mM) [Pseudothermotoga thermarum]
Inhibitors (-): Co2+ (about 60% residual activity at 1 mM) [Pseudothermotoga thermarum]; Cu2+ (about 20% residual activity at 1 mM) [Pseudothermotoga thermarum]; Fe2+ (about 60% residual activity at 1 mM) [Pseudothermotoga thermarum]; Ni2+ (about 70% residual activity at 1 mM) [Pseudothermotoga thermarum]; SDS (complete inhibition at 1 mM) [Pseudothermotoga thermarum]; Zn2+ (about 10% residual activity at 1 mM) [Pseudothermotoga thermarum]
KM: 3.02 mM for aldouronic acids (at pH 6.0 and 80°C) [Pseudothermotoga thermarum]
kcat: 117 s-1 for aldouronic acids (at pH 6.0 and 80°C) [Pseudothermotoga thermarum]
Localisation: cytoplasm [Pseudothermotoga thermarum]
Subunits: x * 70000, His-tagged enzyme, SDS-PAGE [Pseudothermotoga thermarum]
pH optimum: 6.5 [Pseudothermotoga thermarum]
Temperature optimum: 80 °C [Pseudothermotoga thermarum]
Thermal stability: 65 °C (the enzyme maintains 98%, 55% and 15% activity after incubation at 65°C, 70°C, or 75°C, respectively, for 2 h) [Pseudothermotoga thermarum]
Cloning: expressed in Escherichia coli BL21 (DE3) cells [Pseudothermotoga thermarum]
Purification: nickel affinity column chromatography [Pseudothermotoga thermarum]

Xue, Y.; Yu, J.; Song, X.; Peng, J.; Shao, W. Over-expression of xylanolytic alpha-glucuronidase from Thermotoga maritima in the pHsh system of Escherichia coli for the production of xylobiose from xylan (2008), Afr. J. Biotechnol., 7, 2454-2461 .
Organisms: Thermotoga maritima, Thermotoga maritima DSM 3109
Substrates and products: 4-O-methyl-D-glucuronoxylan + H2O -> 4-O-methyl-alpha-D-glucuronic acid + ? (the enzyme is able to remove 4-O-methylglucuronic acid groups from 4-O-methyl-D-glucuronoxylan) [Thermotoga maritima, Thermotoga maritima DSM 3109]; birchwood xylan + H2O -> 4-O-methyl-alpha-D-glucuronic acid + ? (the enzyme is able to remove 4-O-methylglucuronic acid groups from birchwood xylan) [Thermotoga maritima, Thermotoga maritima DSM 3109]; oat spelt xylan + H2O -> 4-O-methyl-alpha-D-glucuronic acid + ? (the enzyme is able to remove 4-O-methylglucuronic acid groups from birchwood xylan) [Thermotoga maritima, Thermotoga maritima DSM 3109]
Function: metabolism (one of the rate-limiting enzymes for the degradation of xylan) [Thermotoga maritima]
Cloning: expression of the gene in Escherichia coli is very low, even in an expression plasmid construct with optimized transcription and translation start sequences. Rare codons for arginine (AGA and AGG) and isoleucine (AUA) affect the AguA from Thermothoga maritima in Escherichia coli. x03In order to raise gene expression to meet industrial requirements, the rare codons in the N-terminal region of the AguA from Thermotoga maritima are replaced, and the aguA gene is overexpressed using the heat-inducible vector pHsh. The application of the recombinant enzyme in the production of xylobioses from xylan is also described [Thermotoga maritima]
Application: synthesis (application in enzymatic production of xylooligosaccharides from xylan. The high level of the thermostable alpha-glucuronidase from Thermotoga maritima, combined purification by a simple heat treament, has a considerable potential in the production of xylooligosaccharide, especially xylobiose) [Thermotoga maritima]

Razeq, F.; Jurak, E.; Stogios, P.; Yan, R.; Tenkanen, M.; Kabel, M.; Wang, W.; Master, E. A novel acetyl xylan esterase enabling complete deacetylation of substituted xylans (2018), Biotechnol. Biofuels, 11, 74 .
Organisms: Amphibacillus xylanus, Amphibacillus xylanus ATCC 51415

Chong, S.L.; Derba-Maceluch, M.; Koutaniemi, S.; Gomez, L.D.; McQueen-Mason, S.J.; Tenkanen, M.; Mellerowicz, E.J. Active fungal GH115 alpha-glucuronidase produced in Arabidopsis thaliana affects only the UX1-reactive glucuronate decorations on native glucuronoxylans (2015), BMC Biotechnol., 15, 56.
Organisms: Schizophyllum commune
Cloning: expressed in Arabidopsis thaliana. The cell wall-targeted enzyme affects the glucuronate substitutions of xylan, which are accessible to UX1 antibody and constitute a small fraction in Arabidopsis, whereas majority of (Me)GlcA substitutions are resistant, most likely due to the shielding by acetyl groups

Yan, R.; Vuong, T.V.; Wang, W.; Master, E.R. Action of a GH115 alpha-glucuronidase from Amphibacillus xylanus at alkaline condition promotes release of 4-O-methylglucopyranosyluronic acid from glucuronoxylan and arabinoglucuronoxylan (2017), Enzyme Microb. Technol., 104, 22-28 .
Organisms: Amphibacillus xylanus, Amphibacillus xylanus ATCC 51415
Substrates and products: 4-O-methyl-alpha-D-glucopyranosyl uronic acid-(1->2)-[beta-D-xylopyranosyl-(1->4)]-beta-D-xylopyranosyl-(1->4)-D-xylose + H2O -> 4-O-methyl-glucuronic acid + ? [Amphibacillus xylanus, Amphibacillus xylanus ATCC 51415]; 4-O-methyl-alpha-D-glucopyranosyl-(1->2)-[beta-D-xylopyranosyl-(1->4)]-beta-D-xylopyranosyl-(1->4)-beta-D-xylopyranosyl-(1->4)-D-xylopyranose + H2O -> 4-O-methyl-glucuronic acid + ? [Amphibacillus xylanus, Amphibacillus xylanus ATCC 51415]; arabinoglucuronoxylan + H2O -> 4-O-methyl-glucuronic acid + ? [Amphibacillus xylanus, Amphibacillus xylanus ATCC 51415]; beechwood xylan + H2O -> 4-O-methyl-D-glucuronic acid + ? (83% of the activity as compared to spruce arabinoglucuronoxylan) [Amphibacillus xylanus, Amphibacillus xylanus ATCC 51415]; glucuronoxylan + H2O -> 4-O-methyl-glucuronic acid + ? [Amphibacillus xylanus]; the enzyme is similarly active towards glucuronoxylan as well as comparatively complex xylans such as spruce arabinoglucurunoxylan [Amphibacillus xylanus, Amphibacillus xylanus ATCC 51415]; oat spelt xylan + H2O -> 4-O-methyl-D-glucuronic acid + ? (8.9% of the activity as compared to spruce arabinoglucuronoxylan) [Amphibacillus xylanus]; spruce arabinoglucuronoxylan + H2O -> 4-O-methyl-D-glucuronic acid + ? [Amphibacillus xylanus]
Metals and ions: 1 mM Mg2+, Ca2+, Fe3+ or Zn2+ has no effect on activity [Amphibacillus xylanus]
Inhibitors (-): Ag+ (1 mM, 94% loss of activity) [Amphibacillus xylanus]; AgNO3 (1 mM, 94% loss of activity) [Amphibacillus xylanus]; Cu2+ (1 mM, 49% loss of activity) [Amphibacillus xylanus]; CuSO4 (1 mM, 49% loss of activity) [Amphibacillus xylanus]; addition of 1 mM Mg2+, Ca2+, Fe3+ or Zn2+ has no effect [Amphibacillus xylanus]; Ni2+ (1 mM, 12% loss of activity) [Amphibacillus xylanus]; NiCl2 (1 mM, 12% loss of activity) [Amphibacillus xylanus]; Sr2+ (1 mM, 17% loss of activity) [Amphibacillus xylanus]; SrCl2 (1 mM, 17% loss of activity) [Amphibacillus xylanus]
KM: for 4-O-methyl-alpha-D-glucopyranosyl-(1->2)-[beta-D-xylopyranosyl-(1->4)]-beta-D-xylopyranosyl-(1->4)-beta-D-xylopyranosyl-(1->4)-D-xylopyranose (Km-value: 2.4 mg/ml, pH 7.0, 55°C) [Amphibacillus xylanus]; for 4-O-methyl-alpha-D-glucopyranosyl uronic acid-(1->2)-[beta-D-xylopyranosyl-(1->4)]-beta-D-xylopyranosyl-(1->4)-D-xylose (Km-value: 5.0 mg/ml, pH 7.0, 55°C) [Amphibacillus xylanus]; for arabinoglucuronoxylan (Km-value: 50 mg/ml, pH 7.0, 55°C) [Amphibacillus xylanus]
kcat: 29.2 s-1 for 4-O-methyl-alpha-D-glucopyranosyl uronic acid-(1->2)-[beta-D-xylopyranosyl-(1->4)]-beta-D-xylopyranosyl-(1->4)-D-xylose (pH 7.0, 55°C) [Amphibacillus xylanus]; 72.7 s-1 for 4-O-methyl-alpha-D-glucopyranosyl-(1->2)-[beta-D-xylopyranosyl-(1->4)]-beta-D-xylopyranosyl-(1->4)-beta-D-xylopyranosyl-(1->4)-D-xylopyranose (pH 7.0, 55°C) [Amphibacillus xylanus]; 487.3 s-1 for arabinoglucuronoxylan (pH 7.0, 55°C) [Amphibacillus xylanus]
Subunits: x * 110000, SDS-PAGE [Amphibacillus xylanus]
Molecular weight: 109960 Da (calculated from sequence) [Amphibacillus xylanus]; 110000 Da (SDS-PAGE) [Amphibacillus xylanus]
pH optimum: 7 [Amphibacillus xylanus]; 7 (activity on beechwood xylan) [Amphibacillus xylanus]
pH range: 5-8.5 (the enzyme retains over 80% relative activity between pH 5.0 to 8.5) [Amphibacillus xylanus]; 5-10.5 (relative activity between pH 5.0 and pH 8.5 was above 80%, and was 35% of maximum at pH 10.5, activity on beechwood xylan) [Amphibacillus xylanus]
Temperature optimum: 55 °C [Amphibacillus xylanus]; 55 °C (assay at) [Amphibacillus xylanus]
pH stability: 9 (the enzyme loses 30% and 80% relative residual activity after 24 h preincubation) [Amphibacillus xylanus]; 10 (the enzyme loses 30% and 80% relative residual activity after 24 h preincubation) [Amphibacillus xylanus]
Thermal stability: 40 °C (half life (t1/2): 24 h) [Amphibacillus xylanus]; 40 °C (half life: 24 h) [Amphibacillus xylanus]; 45 °C (1 h, enzyme retains 100% activity. Half life: 10 h) [Amphibacillus xylanus]; 45 °C (the enzyme retains 100% activity following preincubation for 1 h. Half life (t1/2): 10 h) [Amphibacillus xylanus]; 50 °C (1 h, enzyme retains 75% of its initial activity. Half life: 90 min) [Amphibacillus xylanus]; 50 °C (the enzyme retains 75% activity following preincubation for 1 h. Half life (t1/2): 90 min) [Amphibacillus xylanus]; 55 °C (1 h, complete loss of activity. Half life: 7 min) [Amphibacillus xylanus]; 55 °C (no activity is detected after incubation for 1 h at temperatures above 55°C. Half life (t1/2): 7 min) [Amphibacillus xylanus]; 60 °C (half life (t1/2): 5 min) [Amphibacillus xylanus]; 60 °C (half life: 5 min) [Amphibacillus xylanus]; 65 °C (half life (t1/2): 2 min) [Amphibacillus xylanus]; 65 °C (half life: 2 min) [Amphibacillus xylanus]
Cloning: expression in Escherichia coli BL21 with an N-terminal His tag [Amphibacillus xylanus]; the enzyme is expressed in Escherichia coli BL21 (DE3) CodonPlus in fusion with an N-terminal His tag [Amphibacillus xylanus]

Zhou, T.; Xue, Y.; Ren, F.; Dong, Y. Antioxidant activity of xylooligosaccharides prepared from Thermotoga maritima using recombinant enzyme cocktail of beta-xylanase and alpha-glucuronidase (2018), J. Carbohydr. Chem., 37, 210-224 .
Organisms: Thermotoga maritima, Thermotoga maritima ATCC 43589
Substrates and products: glucuronoxylan + H2O -> 4-O-methyl-glucuronic acid + ? [Thermotoga maritima, Thermotoga maritima ATCC 43589]
Cloning: xylanase (XynB) and alpha-glucuronidase (AguA) from Thermotoga maritima are coproduced in Escherichia coli through dual-promoter and bicistronic constructs [Thermotoga maritima]
Application: food industry (xylooligosaccharide derived from enzymatic hydrolysis of biopolymers is of considerable importance in preparing nutritional health oligosaccharides useful in food and pharmaceutical industries. To create added value products from hardwood xylan, xylanase (XynB) and alpha-glucuronidase (AguA) from Thermotoga maritima are co-produced in Escherichia coli through dual-promoter and bicistronic constructs) [Thermotoga maritima]

Aalbers, F.; Turkenburg, J.P.; Davies, G.J.; Dijkhuizen, L.; Lammerts van Bueren, A. Structural and functional characterization of a novel family GH115 4-O-methyl-alpha-glucuronidase with specificity for decorated Arabinogalactans (2015), J. Mol. Biol., 427, 3935-3946 .
Organisms: Bacteroides thetaiotaomicron
Substrates and products: the enzyme hydrolyzes terminal 4-O-methyl-glucuronic acid residues from decorated arabinogalactan isolated from acacia tree
Function: physiological function (BtGH115A alpha-glucuronidase activity is necessary for the sequential digestion of branched galactans from acacia gum by a galactan-beta-1,3-galactosidase from family GH43. While Bacteroides thetaiotaomicron grows on larch wood arabinogalactan, the bacterium is not able to metabolize acacia gum arabinogalactan, suggesting that BtGH115A is involved in degradation of arabinogalactan fragments liberated by other microbial species in the gastrointestinal tract)

Enzyme: EC 3.2.1.131: xylan alpha-1,2-glucuronosidase.
Lynch 2016, Protein: Agu1 (F5BAP8)
Lynch 2016, Names used: Agu115; GH115 alpha-glucuronidase
Wang 2016c, Protein: Theth_0154 (F7YUS1) [Pseudothermotoga thermarum, Pseudothermotoga thermarum DSM 5069]
Wang 2016c, Names used: AguA [Pseudothermotoga thermarum]
Xue 2008, Protein: aguA (P96105) [Thermotoga maritima, Thermotoga maritima DSM 3109]
Xue 2008, Names used: AguA [Thermotoga maritima]; xylanolytic alpha-glucuronidase [Thermotoga maritima]
Razeq 2018, Protein: AXY_23000 (K0J4X5) [Amphibacillus xylanus, Amphibacillus xylanus ATCC 51415]
Razeq 2018, Names used: GH115 [Amphibacillus xylanus]
Chong 2015, Protein: Agu1 (F5BAP8)
Chong 2015, Names used: GH115 alpha-glucuronidase; ScAGU115
Yan 2017, Protein: AXY_23000 (K0J4X5) [Amphibacillus xylanus, Amphibacillus xylanus ATCC 51415]
Yan 2017, Names used: AxyAgu115A [Amphibacillus xylanus]; GH115 alpha-glucuronidase [Amphibacillus xylanus]
Zhou 2018, Protein: aguA (P96105) [Thermotoga maritima, Thermotoga maritima ATCC 43589]
Zhou 2018, Names used: AguA [Thermotoga maritima]
Aalbers 2015, Protein: BT_2958 (Q8A3J6)
Aalbers 2015, Names used: BtGH115A; GH115 4-O-methyl-alpha-glucuronidase